REXO1
Organism: Homo sapiens
Identifier: Q8N1G1
Protein name: RNA exonuclease 1 homolog

Regulation collected from pathway and interaction resources:
Signalling regulators without a cited paper, each acts on REXO1: MAPK1 [iPTMnet]
Binding partners, no direction known: PAFAH1B2 [HPRD, SPIKE; PMID 16169070]

Intercellular roles and location: intracellular